Reaction: linoleic acid (all cis C18:2) n-6 [side 1] = linoleic acid (all cis C18:2) n-6 [side 2]
Mass and charge balanced. Transport between compartments.
Compounds:
- linoleic acid (all cis C18:2) n-6 (MNXM527963; seedM:cpd30347)

The same reaction in each source database:
- ModelSEED: linoleic acid (all cis C18:2) n-6 [inside] = linoleic acid (all cis C18:2) n-6 [outside]

Names: linoleic acid transport, chloroplast; R_LNLCth; linoleic acid transport

Source identifiers: ModelSEED rxn34388
MetaNetX MNXR180649
